Reaction: S-adenosyl-L-homocysteine + 5'-deoxyadenosine + a [3Fe-3S] iron-sulfur cluster + L-methionine + Acceptor + 2-(methylsulfanyl)-N6-prenyladenosine37 in tRNA = 2 S-adenosyl-L-methionine + N6-(3-methylbut-2-en-1-yl)-adenosine37 in tRNA + a reduced two electron carrier + [3Fe-4S](0) cluster
Not balanced or not checked.
Compounds:
- S-adenosyl-L-homocysteine (MNXM1102167; chebi:57856), C14H20N6O5S, charge 0, SMILES NC1=NC=NC2=C1N=CN2[C@@H]1O[C@H](CSCC[C@H]([NH3+])C(=O)[O-])[C@@H](O)[C@H]1O
- 5'-deoxyadenosine (MNXM1103313; chebi:17319), C10H13N5O3, charge 0, SMILES C[C@H]1O[C@@H](N2C=NC3=C2N=CN=C3N)[C@H](O)[C@@H]1O
- a [3Fe-3S] iron-sulfur cluster (MNXM53156; metacycM:CPD-23), HFe3S3, charge 0, SMILES [H][S@]12[Fe]S[Fe@@]1S[Fe]2
- L-methionine (MNXM738804; chebi:57844), C5H11NO2S, charge 0, SMILES CSCC[C@H]([NH3+])C(=O)[O-]
- Acceptor (MNXM8975; keggC:C00028)
- 2-(methylsulfanyl)-N6-prenyladenosine37 in tRNA (MNXM96316; metacycM:CPD-11592), C16H21N5O10P2S*2, charge -2, SMILES [*]OP(=O)([O-])OC[C@H]1O[C@@H](N2C=NC3=C(NCC=C(C)C)N=C(SC)N=C32)[C@H](O)[C@@H]1OP(=O)([O-])O[*]
- S-adenosyl-L-methionine (MNXM1363767; chebi:59789), C15H23N6O5S, charge 1, SMILES C[S+](CC[C@H]([NH3+])C(=O)[O-])C[C@H]1O[C@@H](N2C=NC3=C2N=CN=C3N)[C@H](O)[C@@H]1O
- N6-(3-methylbut-2-en-1-yl)-adenosine37 in tRNA (MNXM147218; metacycM:6-Dimethylallyladenosine37-tRNAs), C15H19N5O10P2*2, charge -2, SMILES [*]OP(=O)([O-])OC[C@H]1O[C@@H](N2C=NC3=C(NCC=C(C)C)N=CN=C32)[C@H](O)[C@@H]1OP(=O)([O-])O[*]
- a reduced two electron carrier (MNXM36; metacycM:Donor-H2), H4*, charge 0, SMILES [H][*]([H])([H])[H]
- [3Fe-4S](0) cluster (MNXM734994; chebi:47402), HFe3S4, charge 0, SMILES [H]S12[Fe]3S[Fe]1S[Fe]2S3

The same reaction in each source database:
- MetaCyc: 2 S-adenosyl-L-methionine + N6-(3-methylbut-2-en-1-yl)-adenosine37 in tRNA + a [3Fe-4S] iron-sulfur cluster + a reduced two electron carrier => 2-(methylsulfanyl)-N6-prenyladenosine37 in tRNA + S-adenosyl-L-homocysteine + a [3Fe-3S] iron-sulfur cluster + 5'-deoxyadenosine + L-methionine + an oxidized electron carrier + 2 H+

Names: tRNA-2-methylthio-N(6)-dimethylallyladenosine synthase
EC numbers: 2.8.4.3 (tRNA-2-methylthio-N(6)-dimethylallyladenosine synthase)
Source identifiers: MetaCyc RXN0-5063
MetaNetX MNXR123192
